# GABRA4
Type: protein
Organism: Homo sapiens
Identifier: P48169
Protein name: Gamma-aminobutyric acid receptor subunit alpha-4

Curated causal relations that act on it:
- PCDH19 (Protocadherin-19) stabilizes GABRA4 by binding; target in GABA-A (a4-b1-g2) receptor, GABA-A (a4-b2-d) receptor, GABA-A (a4-b3-d) receptor.
  Evidence (PMID 29360992; Rattus norvegicus, pyramidal neuron): Here, we found that PCDH19 binds the alpha subunits of GABAAR and regulates its surface availability and currents in cultured hippocampal neurons. The PCDH19 gene (Xp22.1) encodes the cell-adhesion protein protocadherin-19 (PCDH19) and is responsible for a neurodevelopmental pathology characterized by female-limited epilepsy, cognitive impairment and autistic features, the pathogenic mechanisms of which remain to be elucidated. Here, we identified a new interaction between PCDH19 and GABAA receptor (GABAAR) alpha subunits in the rat brain. PCDH19 shRNA-mediated downregulation reduces GABAAR surface expression and affects the frequency and kinetics of miniature inhibitory postsynaptic currents (mIPSCs) in cultured hippocampal neurons.